MXD1 (Homo sapiens): relations recorded in PhosphoSitePlus

MXD1 has its phosphorylation controlled by AKT1 [PMID 18451027, 19526459]; RPS6KA1 [PMID 18451027, 19526459]; RPS6KB1 [PMID 18451027, 19526459].